Pathway: L-isoleucine biosynthesis
Organism: Trichlorobacter lovleyi (strain ATCC BAA-1151 / DSM 17278 / SZ) (Geobacter lovleyi)

Class: Amino-acid biosynthesis

Sub-pathway: L-isoleucine from 2-oxobutanoate
Step 2 of 4: Ketol-acid reductoisomerase (NADP(+)), gene ilvC (Glov_2501), UniProt B3E5X4, EC 1.1.1.86
  (2R)-2,3-dihydroxy-3-methylbutanoate + NADP(+) = (2S)-2-acetolactate + NADPH + H(+) [RHEA:22068]
  (2R,3R)-2,3-dihydroxy-3-methylpentanoate + NADP(+) = (S)-2-ethyl-2-hydroxy-3-oxobutanoate + NADPH + H(+) [RHEA:13493]
  Cofactors: Mg(2+)
  Evidence for the pathway: by sequence model
Step 3 of 4: Dihydroxy-acid dehydratase, gene ilvD (Glov_2505), UniProt B3E5X8, EC 4.2.1.9
  (2R)-2,3-dihydroxy-3-methylbutanoate => 3-methyl-2-oxobutanoate + H2O [RHEA:24809]
  (2R,3R)-2,3-dihydroxy-3-methylpentanoate => (S)-3-methyl-2-oxopentanoate + H2O [RHEA:27694]
  Cofactors: [2Fe-2S] cluster, Mg(2+)
  Function: Functions in the biosynthesis of branched-chain amino acids. Catalyzes the dehydration of (2R,3R)-2,3-dihydroxy-3-methylpentanoate (2,3-dihydroxy-3-methylvalerate) into 2-oxo-3-methylpentanoate (2-oxo-3-methylvalerate) and of (2R)-2,3-dihydroxy-3-methylbutanoate (2,3-dihydroxyisovalerate) into 2-oxo-3-methylbutanoate (2-oxoisovalerate), the penultimate precursor to L-isoleucine and L-valine, respectively.
  Evidence for the pathway: by sequence model
